Methotrexate (cpd01330) in ModelSEED biochemistry

formula C20H20N8O5-2, charge -2, mass 452.0; SMILES CN(Cc1cnc2nc(N)nc(N)c2n1)c1ccc(C(=O)N[C@@H](CCC(=O)[O-])C(=O)[O-])cc1; InChIKey FBOZXECLQNJBKD-ZDUSSCGKSA-L

Synonyms: (2S)-2-(4-{[(2,4-diaminopteridin-6-yl)methyl](methyl)amino}benzamido)pentanedioate; amethopterin

KEGG C01937; MetaCyc CPD-6041; ChEBI 50681

Formed in:
- H2O [inside] + ATP [inside] + Methotrexate [inside] => ADP [inside] + Phosphate [inside] + H+ [inside] + Methotrexate [outside] (rxn55036)
- H+ [inside] + Methotrexate [inside] <=> H+ [outside] + Methotrexate [outside] (rxn56870)